Pathway figure: Cell-type-specific differential-ligand network map of CCL19/CCL21-CCR7 signaling
Paper: Differential ligand-signaling network of CCL19/CCL21-CCR7 system. Rajesh Raju, et al. Database (Oxford). 2015;2015:bav106. PMC4620938, F1
Possible Mus musculus genes, matched automatically to the figure's text: Ina, Cort, Ve

Caption: Cell-type-specific differential-ligand network map of CCL19/CCL21-CCR7 signaling. The network map of CCR7 signaling pathway reactions induced by its ligands CCL19 and CCL21 that are experimentally identified in multiple cell types are represented using PathVisio. The topology of the network is devised based on the mutants, inhibitors, activators and silencing approaches. The edges represent the reactions and nodes represent the molecules. Molecules italicized represent the genes transcriptionally regulated by CCR7 signaling with red indicating the upregulated genes and green, the downregulated genes. The edges are distinguished by colors to differentiate different types of reactions such as protein–protein interactions, Post-translational modifications (PTMs) and translocation reactions. The PTMs of each protein are represented with the site and residue of modification mapped to the corresponding RefSeq accessions. The differential signaling by CCL19 and CCL21 in multiple cell types are also represented using colored square (CCL19), triangle (CCL21) and circle (not differential for both CCL19 and CCL21) shapes. Blue represent the reactions to be unique to one of them but not induced by the other whereas red indicates higher for one and the green indicates studied only in one of them and not the other and hence not to be considered differential.
